Endothelial cell dysfunction leads to Release, Cytokine
Key event relationship 2453, AOP-Wiki
Upstream event: Endothelial cell dysfunction
Downstream event: Release, Cytokine

Part of:
- Endothelial cell dysfunction leading to thromboinflammation (AOP 412)